Organism: Homo sapiens
Source: CORUM
Cell line: fibroblasts GM334 cells
Purification: coimmunoprecipitation
Reference: PMID 3546305

Subunits (2):
- ITGA4 (integrin subunit alpha 4): Integrin alpha-4
- ITGB1 (integrin subunit beta 1): Integrin beta-1

Complex: ITGA4-ITGB1 complex
:Integrin alpha4beta1 controls monocyte recruitment during atherosclerosis (PMID: 38899470). Alpha4beta1 integrin prevents apoptosis in B cell chronic lymphocytic leukemia (PMID: 10025901).
Synonyms: alpha4-beta1 integrin complex
Functions: cell adhesion; integrin complex
Drugs: Natalizumab used in the treatment of recurrent multiple sclerosis, which inhibits the adhesion of alpha4 integrin to its counter-receptor. (PMID: 33596793)
